Text mining of the figure suggests these Homo sapiens genes: PHAX, HMGB1, RAC1, TLR4

Caption: HMGB1 released from NAFLD liver reaches and binds to RAGE receptors in the intestines activating it via circulation, leading to NADPH oxidase complex assembly on the membrane generating Peroxynitrite, The Peroxynitrite thus generated phosphorylates AKT leading to TLR-4 recruitment in the lipid rafts in the cell membrane, where it can bind to HMGB1 leading to transcription of inflammatory cytokines such as IL-6 and IL-1β.
Paper: HMGB1-RAGE pathway drives peroxynitrite signaling-induced IBD-like inflammation in murine nonalcoholic fatty liver disease. Varun Chandrashekaran, et al. Redox Biol. 2017 Oct;13:8-19. PMC5447385, F7
Pathway figure: HMGB1-RAGE pathway drives peroxynitrite signaling-induced IBD-like inflammation in murine nonalcoholic fatty liver disease
